Multiple Modular Engineering of Bacillus Amyloliquefaciens Cell Factories for Enhanced Production of Alkaline Proteases From B. Clausii
Multiple Modular Engineering of Bacillus Amyloliquefaciens Cell Factories for Enhanced Production of Alkaline Proteases From B. Clausii . Jinfang Zhang, et al. Front Bioeng Biotechnol. 2022;10:866066. PMC9046661, F1

A schematic of the proposed modules for the genetic engineering of B. amyloliquefaciens TCCC11018: Module I: sporulation germination module (vegetative cell, stage septation, stage prespore formation, stage cortex and coat formation, and mother cell lysis spore formatiom); Module II: extracellular protease synthesis module (neutral proteases (NprE), serine proteases (Epr, Bpr, Vpr, and AprX), an alkaline protease (AprE), and a metalloprotease (Mpr)); Module III: EPS biosynthesis module (including TCA cycle pathway, UDP-GlcNAcA/UDP-ManNAcA metabolism pathway, and UDP-Galactose metabolism pathway).
